Pathway: phospholipid metabolism
Organism: Roseobacter denitrificans (strain ATCC 33942 / OCh 114) (Erythrobacter sp. (strain OCh 114)) (Roseobacter denitrificans)

Class: Lipid metabolism

Member: Phosphate acyltransferase, gene plsX (RD1_3155), UniProt Q164D0, EC 2.3.1.274
  a fatty acyl-[ACP] + phosphate = an acyl phosphate + holo-[ACP] [RHEA:42292]
  Location: Cytoplasm
  Evidence for the pathway: by sequence model
Member: Glycerol-3-phosphate acyltransferase, gene plsY (RD1_3430), UniProt Q163C2, EC 2.3.1.275
  an acyl phosphate + sn-glycerol 3-phosphate = a 1-acyl-sn-glycero-3-phosphate + phosphate [RHEA:34075]
  Location: Cell inner membrane; Multi-pass membrane protein
  Function: Catalyzes the transfer of an acyl group from acyl-phosphate (acyl-PO(4)) to glycerol-3-phosphate (G3P) to form lysophosphatidic acid (LPA). This enzyme utilizes acyl-phosphate as fatty acyl donor, but not acyl-CoA or acyl-ACP.
  Evidence for the pathway: by sequence model
